Organism: Homo sapiens

Regulation collected from pathway and interaction resources:
- BLK (Tyrosine-protein kinase Blk) activates [this complex] [SIGNOR; PMID 32323266]
- FYN (Tyrosine-protein kinase Fyn) activates [this complex] [SIGNOR; PMID 32323266]
- LYN (Tyrosine-protein kinase Lyn) activates [this complex] [SIGNOR; PMID 32323266]

Intercellular roles and location: plasma membrane

Target: CD79A+CD79B+P0DOX6+P0DOX8
Identifier: complex of P0DOX6_P0DOX8_P11912_P40259